FCRL4 (Homo sapiens): relations recorded in Comparative Toxicogenomics Database

FCRL4 is affected by (-)-demecolcine [PMID 23649840]; 4,4'-sulfonyldiphenol [PMID 31601247]; arsenite(3-) [PMID 22959463]; benzo[a]pyrene [PMID 27901495]; bisphenol A [PMID 31601247]; fulvestrant [PMID 31601247]; paracetamol [PMID 26690555]; silicon dioxide [PMID 23806026].